Ortholog: LIM domain-binding protein 2
KEGG ortholog K24143
Symbol: LDB2

Functional classification:
  KEGG Orthology (KO) > Brite Hierarchies > Protein families: signaling and cellular processes > Domain-containing proteins not elsewhere classified
  Domain-containing proteins not elsewhere classified > LIM domain-containing proteins > Lim domain binding proteins

Genes in model organisms:
  Homo sapiens (human): LDB2
  Mus musculus (house mouse): Ldb2
  Drosophila melanogaster (fruit fly): Chi
  Caenorhabditis elegans (nematode): ldb-1
  Rattus norvegicus (rat): Ldb2
  Danio rerio (zebrafish): ldb2a, ldb2b

References:
  Semina EV et al. Cloning and chromosomal localization of two novel human genes encoding LIM-domain binding factors CLIM1 and CLIM2/LDB1/NLI. Mamm Genome 9:921-4 (1998) PMID:9799849
